LPS lipid A biosynthesis in Listeria monocytogenes serotype 4b (strain CLIP80459)

Class: Bacterial outer membrane biogenesis

Member: Bifunctional protein GlmU, gene glmU (Lm4b_00195), UniProt C1KYD1, EC 2.7.7.23, 2.3.1.157
  alpha-D-glucosamine 1-phosphate + acetyl-CoA = N-acetyl-alpha-D-glucosamine 1-phosphate + CoA + H(+) [RHEA:13725]
  N-acetyl-alpha-D-glucosamine 1-phosphate + UTP + H(+) = UDP-N-acetyl-alpha-D-glucosamine + diphosphate [RHEA:13509]
  Cofactors: Mg(2+)
  Location: Cytoplasm
  Evidence for the pathway: by sequence model
